Candidate Homo sapiens genes, from OCR of the figure and alias matching: MHS6, PMS2, MSH2, MLH1, BRAF

Caption: Example of a serial testing pathway for tumours identified as having dMMR through universal IHC. Source: Hereditary Cancer Program (2022), BC Cancer, Vancouver, British Columbia
Paper: Report from the 24th Annual Western Canadian Gastrointestinal Cancer Consensus Conference on Colorectal Cancer, Richmond, British Columbia, 28–29, October 2022. Sharlene Gill, et al. Curr Oncol. 2023 Sep;30(9):7964-7983. PMC10529884, F1
Pathway figure: Report from the 24th Annual Western Canadian Gastrointestinal Cancer Consensus Conference on Colorectal Cancer, Richmond, British Columbia, 28–29, October 2022
